Organism: Rattus norvegicus
Source: miRTarBase
Content: experimentally tested microRNA to target interactions; genes are those of the organism named

Repressed targets with strong evidence (6):
- Hspa4 (heat shock protein family A (Hsp70) member 4): Luciferase reporter assay; PMID 24386440
- Wif1 (Wnt inhibitory factor 1): Immunofluorescence, Immunohistochemistry, Luciferase reporter assay, qRT-PCR, Western blot (site 5'gauggacgugacauucGUGAAAc5', 5'gauggacgugacauucGUTCCCc3'); PMID 26637809
- Canx (calnexin): Luciferase reporter assay; PMID 24386440
- Hspa8 (heat shock protein family A (Hsp70) member 8): Luciferase reporter assay; PMID 24386440
- Golga2 (golgin A2): Luciferase reporter assay; PMID 24386440
- Txnip (thioredoxin interacting protein): Luciferase reporter assay, Microarray, qRT-PCR (site UCUUGGCACUUUAGCUUG, CUUUAGCACUUUGUUUC); PMID 22883233

microRNA: rno-miR-17-5p
